Ortholog: nucleoside-triphosphate--adenylate kinase
KEGG ortholog K00944
Symbol: AK3
EC: 2.7.4.10

[Reactions catalysed]
UTP + AMP <=> UDP + ADP (R00157)
Nucleoside triphosphate + AMP <=> NDP + ADP (R00333)

[Pathways]
Purine metabolism (map00230)
Biosynthesis of secondary metabolites (map01110)
Nucleotide metabolism (map01232)
Biosynthesis of cofactors (map01240)

[Modules]
Adenine ribonucleotide biosynthesis, IMP => ADP,ATP (M00049)

[Functional classification]
Enzymes > 2. Transferases > 2.7  Transferring phosphorus-containing groups > 2.7.4  Phosphotransferases with a phosphate group as acceptor > 2.7.4.10  nucleoside-triphosphate---adenylate kinase

[Genes in model organisms]
Homo sapiens (human): AK3
Mus musculus (house mouse): Ak3
Drosophila melanogaster (fruit fly): Ak3
Saccharomyces cerevisiae (budding yeast): ADK2
Rattus norvegicus (rat): Ak3
Danio rerio (zebrafish): ak3

[Cross-references]
GO: 0046899

[References]
Noma T et al. Structure and expression of human mitochondrial adenylate kinase targeted to the mitochondrial matrix. Biochem J 358:225-32 (2001) doi:10.1042/bj3580225
